MNXR109000: methyl-(2E,6E)-(10R,11S)-10,11-epoxy-3,7,11-trimethyl-trideca-2,6-dienoate acylhydrolase

Reaction: juvenile hormone II carboxylate (MNXM1369413) + H(+) (MNXM1) + methanol (MNXM729799) = juvenile hormone II (MNXM1369624) + H2O (WATER)
Mass and charge balanced.
Compounds:
- juvenile hormone II carboxylate (MNXM1369413; chebi:57421), C16H25O3, charge -1, SMILES CC[C@]1(C)O[C@@H]1CC/C(C)=C/CC/C(C)=C/C(=O)[O-]
- H(+) (MNXM1; mnx:PROTON), H, charge 1, SMILES [H+]
- methanol (MNXM729799; chebi:17790), CH4O, charge 0, SMILES [H]OC([H])([H])[H]
- juvenile hormone II (MNXM1369624; chebi:15581), C17H28O3, charge 0, SMILES CC[C@]1(C)O[C@@H]1CC/C(C)=C/CC/C(C)=C/C(=O)OC
- H2O (WATER; mnx:WATER), H2O, charge 0, SMILES [H]O[H]
EC numbers: 3.1.1.59 (juvenile-hormone esterase)

The same reaction in each source database:
- KEGG R04608 (methyl-(2E,6E)-(10R,11S)-10,11-epoxy-3,7,11-trimethyl-trideca-2,6-dienoate acylhydrolase): Juvenile hormone II + H2O <=> Juvenile hormone II acid + Methanol
- Rhea 16393: juvenile hormone II + H2O = juvenile hormone II carboxylate + methanol + H(+)
- ModelSEED rxn03160 (methyl-(2E,6E)-(10R,11S)-10,11-epoxy-3,7,11-trimethyl-trideca-2,6-dienoate acylhydrolase; JH-esterase; Methyl-(2E,6E)-(10R,11S)-10,11-epoxy-3,7,11-trimethyl-trideca-2,6-; R04608; dienoate acylhydrolase; juvenile hormone analog esterase; juvenile hormone carboxyesterase; juvenile-hormone esterase; methyl-(2E,6E)-(10R,11S)-10,11-epoxy-3,7,11-trimethyltrideca-2,6-dienoate acylhydrolase): H2O + Methyl (2E,6E)-(10R,11S)-10,11-epoxy-3,7,11-trimethyltrideca-2,6-dienoate = H+ + Methanol + (2E,6E)-10,11-Epoxy-3,7,11-trimethyltridecadienoic acid
